Epha5 (MGI:MGI:99654)
GO-CAM causal activity model. Organism: Mus musculus.

Annotated activities:
- Epha5 acts causally upstream of or within cellular response to forskolin [direct assay: PMID 23242526]
- Epha5 acts causally upstream of or within negative regulation of cell adhesion [sequence orthology: PMID 23242526]
- Epha5 acts causally upstream of or within cellular response to follicle-stimulating hormone stimulus [direct assay: PMID 23242526]
- Epha5 has protein binding; input Efna5; occurs in retina [physical interaction: PMID 9883724]
- Epha5 has protein binding; input Efna2; occurs in retina [physical interaction: PMID 9883724]
Other statements:
- Epha5 (located in adherens junction) [direct assay: PMID 23242526]
- Epha5 (located in cell periphery) [direct assay: PMID 23242526]